myristoyl-CoA(4-) (Homo sapiens): relations recorded in HumanCyc
These relations were computed from reaction records, so a cited paper may support only one of the underlying steps.

myristoyl-CoA(4-) is used to produce 3-oxopalmitoyl-CoA(4-); N-tetradecanoylsphinganine; coenzyme A(4-) [PMID 2669958, 11756679, 12403251, 15507492, 15653102, 19137688].
myristoyl-CoA(4-) reacts with malonyl-CoA(5-) [PMID 2669958, 11756679, 15507492]; sphinganine(1+).